A human signalling or metabolic network element (an asterisk marks a variant)

Definition:
SNCA* -| (KIF5+KLC) // (TUBA+TUBB)

Steps:
1) SNCA* inhibits (KIF5+KLC) ((KIF5A, KIF5B, KIF5C)+(KLC1, KLC2, KLC3, KLC4)).
2) (KIF5+KLC) has lost its interaction with (TUBA+TUBB) ((TUBA1A, TUBA1B, TUBA1C, TUBA3C, TUBA3D, TUBA3E, TUBA4A, TUBA8)+(TUBB, TUBB1, TUBB2A, TUBB2B, TUBB3, TUBB4A, TUBB4B, TUBB6, TUBB8)).

Variants:
* 6622v1 (SNCA*)  SNCA mutation

Genes:
* SNCA; synuclein alpha (GeneID 6622)
* KIF5A; kinesin family member 5A (GeneID 3798)
* KIF5B; kinesin family member 5B (GeneID 3799)
* KIF5C; kinesin family member 5C (GeneID 3800)
* KLC1; kinesin light chain 1 (GeneID 3831)
* KLC2; kinesin light chain 2 (GeneID 64837)
* KLC3; kinesin light chain 3 (GeneID 147700)
* KLC4; kinesin light chain 4 (GeneID 89953)
* TUBA1A; tubulin alpha 1a (GeneID 7846)
* TUBA1B; tubulin alpha 1b (GeneID 10376)
* TUBA1C; tubulin alpha 1c (GeneID 84790)
* TUBA3C; tubulin alpha 3c (GeneID 7278)
* TUBA3D; tubulin alpha 3d (GeneID 113457)
* TUBA3E; tubulin alpha 3e (GeneID 112714)
* TUBA4A; tubulin alpha 4a (GeneID 7277)
* TUBA8; tubulin alpha 8 (GeneID 51807)
* TUBB; tubulin beta class I (GeneID 203068)
* TUBB1; tubulin beta 1 class VI (GeneID 81027)
* TUBB2A; tubulin beta 2A class IIa (GeneID 7280)
* TUBB2B; tubulin beta 2B class IIb (GeneID 347733)
* TUBB3; tubulin beta 3 class III (GeneID 10381)
* TUBB4A; tubulin beta 4A class IVa (GeneID 10382)
* TUBB4B; tubulin beta 4B class IVb (GeneID 10383)
* TUBB6; tubulin beta 6 class V (GeneID 84617)
* TUBB8; tubulin beta 8 class VIII (GeneID 347688)

The network described above: Mutation-caused aberrant SNCA to anterograde axonal transport
KEGG network element N01055, Homo sapiens
Type: Variant

Network maps:
* Microtubule-based transport (nt06419)
* Parkinson disease (nt06463)

Pathways:
* Parkinson disease (hsa05012)

Diseases:
* Parkinson disease (H00057)

References:
* Melo TQ et al. Alpha-Synuclein Toxicity on Protein Quality Control, Mitochondria and Endoplasmic Reticulum. Neurochem Res 43:2212-2223 (2018) doi:10.1007/s11064-018-2673-x
* Valdinocci D et al. Intracellular and Intercellular Mitochondrial Dynamics in Parkinson's Disease. Front Neurosci 13:930 (2019) doi:10.3389/fnins.2019.00930
